20,21-diprenylterpendole J (cpd34318) in ModelSEED biochemistry

formula C42H59NO5, charge 0, mass 657.932; SMILES CC(C)=CCOC(C)(C)[C@H]1O[C@H]2CC[C@]3(C)[C@@]4(C)c5[nH]c6ccc(CC=C(C)C)c(CC=C(C)C)c6c5C[C@@H]4CC[C@@]3(O)C23OC3C1O; InChIKey UGMIZDAXWBVEKZ-YXRIEBEFSA-N

MetaCyc CPD-17200

Formed in:
- 2 DMAPP + terpendole J => 2 PPi + 20,21-diprenylterpendole J (rxn43218)
Consumed in:
- 3 O2 + 3 Reduced flavin + 20,21-diprenylterpendole J <=> 4 H2O + 3 H+ + 3 Flavin + lolitrem E (rxn48001)